Caption: Working Model for Arrhythmogenic Calcium Signaling Induced by Circulating IgG Autoantibodies in Patients with T2DM/AFPharmacological data suggest that intracellular calcium elevation is through the GPCR-PLC-IP3-IP3R pathway.
Paper: Circulating IgGs in Type 2 Diabetes with Atrial Fibrillation Induce IP3-Mediated Calcium Elevation in Cardiomyocytes. Yanhong Luo, et al. iScience. 2020 Apr 24;23(4):101036. PMC7170991, F6
Pathway figure: Working Model for Arrhythmogenic Calcium Signaling Induced by Circulating IgG Autoantibodies in Patients with T2DM/AFPharmacological data suggest that intracellular calcium elevation is through the GPCR-PLC-IP3-IP3R pathway
